Pathway: tricarboxylic acid cycle
Organism: Rhodococcus erythropolis (strain PR4 / NBRC 100887)

Class: Carbohydrate metabolism

Sub-pathway: oxaloacetate from (S)-malate (quinone route)
Step 1 of 1: Probable malate:quinone oxidoreductase, gene mqo (RER_26040), UniProt C0ZY77, EC 1.1.5.4
  (S)-malate + a quinone = a quinol + oxaloacetate [RHEA:46012]
  Cofactors: FAD
  Evidence for the pathway: by sequence model

Sub-pathway: succinate from succinyl-CoA (ligase route)
Step 1 of 1: Succinate--CoA ligase [ADP-forming] subunit beta, gene sucC (RER_44290), UniProt C1A3F2, EC 6.2.1.5
  succinyl-CoA + ADP + phosphate => succinate + ATP + CoA [RHEA:17661]
  succinyl-CoA + GDP + phosphate => GTP + succinate + CoA [RHEA:22120]
  Cofactors: Mg(2+)
  Evidence for the pathway: by sequence model
